Causal activity model. Organism: Danio rerio.

1. SUMO-ubiquitin ligase activity, enabled by rnf4 [author statement supported by traceable reference: PMID 29634367]
   input: dnmt1 [PMID 29634367]
   directly positively regulates (+) step 2 (dnmt1 DNA (cytosine-5-)-methyltransferase activity, acting on CpG substrates) [genetic interaction: PMID 29634367]
   is causally upstream of, positive effect (+) granulocyte differentiation [genetic interaction, mutant phenotype: PMID 29634367]

2. DNA (cytosine-5-)-methyltransferase activity, acting on CpG substrates, enabled by dnmt1 [mutant phenotype: PMID 25886310]
   input: cebpa [PMID 25886310]
   directly negatively regulates (-) step 3 (cebpa activity) [mutant phenotype: PMID 25886310]

3. activity of cebpa [genetic interaction, mutant phenotype: PMID 25886310]
   is causally upstream of or within granulocyte differentiation [genetic interaction, mutant phenotype: PMID 25886310]

4. negative regulation of gene expression
   input: cebpa [PMID 25886310]

Gene products: cebpa, dnmt1, rnf4

Model: Granulocyte differentiation via cebpa, rnf4 (D. rerio)